MNXR200915: reaction in the MetaNetX namespace

Reaction: 1-(9Z,12Z)-octadecadienoyl-sn-glycero-3-phosphocholine + 1-tetradecanoyl-2-(9Z,12Z-octadecadienoyl)-sn-glycero-3-phosphocholine = 1-tetradecanoyl-sn-glycero-3-phosphocholine + 1,2-di-(9Z,12Z-octadecadienoyl)-sn-glycero-3-phosphocholine
Mass and charge balanced.

The same reaction in each source database:
- Rhea 67436: 1,2-di-(9Z,12Z-octadecadienoyl)-sn-glycero-3-phosphocholine + 1-tetradecanoyl-sn-glycero-3-phosphocholine = 1-tetradecanoyl-2-(9Z,12Z-octadecadienoyl)-sn-glycero-3-phosphocholine + 1-(9Z,12Z)-octadecadienoyl-sn-glycero-3-phosphocholine
